Pathway: pectin degradation
Organism: Petunia integrifolia (Violet-flowered petunia) (Salpiglossis integrifolia)

Class: Glycan metabolism

Sub-pathway: 2-dehydro-3-deoxy-D-gluconate from pectin
Step 1 of 5: Pectinesterase, gene PPE1, UniProt Q43043, EC 3.1.1.11
  [(1->4)-alpha-D-galacturonosyl methyl ester](n) + n H2O = [(1->4)-alpha-D-galacturonosyl](n) + n methanol + n H(+) [RHEA:22380]
  Location: Secreted, cell wall
